00521 - Streptomycin biosynthesis in Parageobacillus thermoglucosidasius
Subsystem of Parageobacillus thermoglucosidasius NCIMB 11955 genome-scale model (BioModels BIOMD0000001084), a genome-scale metabolic model of Parageobacillus thermoglucosidasius. It holds 2 reactions and 3 genes.

reaction | equation | compartment | EC | gene rule | PMID
HEX7: ATP:D-fructose 6-phosphotransferase | D-Fructose + ATP -> D-Fructose 6-phosphate + ADP | cytosol | 2.7.1.1, 2.7.1.4 | RTMO02454 | -
PGMT: alpha-D-glucose 1,6-phosphomutase | D-Glucose <-> Glucose 6-phosphate | cytosol | 5.4.2.2, 5.4.2.8, 5.4.2.5 | RTMO05282 or RTMO02036 | -

Genes: RTMO02454, RTMO05282, RTMO02036